Regulon: yybP-ykoY regulon
Species: Ralstonia eutropha H16
Database: RegPrecise 3
Regulator family: RF00080
Regulog: yybP-ykoY - Ralstonia
Regulator type: RNA regulatory element
Size: 1 genes in 1 operons
Method: comparative genomics reconstruction; positions are relative to the first gene's start codon

Regulated operons:
- ykoY. Element: TGTCCCTCAAAGGGG... at -233 (score 73.3). Genes: ykoY (H16_A2702): Membrane protein TerC, possibly involved in tellurium resistance.
